D-myo-inositol (1,4,5)-trisphosphate degradation

Organism: Arabidopsis thaliana
Source: AraCyc PMN 17

Reaction steps:
1. H2O + D-myo-inositol (1,4,5)-trisphosphate => D-myo-inositol (1,4)-bisphosphate + phosphate (EC 3.1.3.56; 3.1.3.56-RXN)
   enzyme: Ins(1,4,5)P3 5-phosphatase, encoded by 5PTase14 (AT2G31830); activated by Mg2+; evidence: PMID 15574849. Note: 5PTase14 has Mg2+-dependent inositol polyphosphate 5-phosphatase activity against a 1-phosphatidyl-1D-myo-inositol 4,5-bisphosphate with lower levels of activity against 1-phosphatidyl-1D-myo-inositol 3,4,5-trisphosphate and the soluble D-myo-inositol (1,4,5)-trisphosphate when its activity is tested in vitro following expression in yeast. In the same assays, it shows no activity against several other membrane-based phosphoinositides (a 1-phosphatidyl-1D-myo-inositol 3-phosphate, a 1-phosphatidyl-1D-myo-inositol 4-phosphate, a 1-phosphatidyl-1D-myo-inositol 5-phosphate, a 1-phosphatidyl-1D-myo-inositol 3,4-bisphosphate, or 1-phosphatidyl-1D-myo-inositol 3,5-bisphosphate), nor does it show any activity with the soluble tetraphosphate inositol D-myo-inositol (1,3,4,5)-tetrakisphosphate [PMID 15574849]. Interestingly, in addition to its type II 5PTase domain, this enzyme also has a WD40 domain which is typically associated with protein-protein interactions. 5PTase14 transcripts appear to be expressed at higher levels in seedlings and inflorescence apices than in other organs. In addition, 5PTase14 transcript expression levels appear to decrease slightly in response to a dark treatment [PMID 15574849].
   enzyme: D-myo-inositol (1,4,5)-trisphosphate 5-phosphatase, encoded by IP5P1 (AT1G34120); evidence: PMID 11402208, 12805629. Note: When expressed transiently in Arabidopsis leaf tissue or ectopically in transgenic plants, IP5P1 allowed for the increased hydrolysis of D-myo-inositol (1,4,5)-trisphosphate and D-myo-inositol (1,3,4,5)-tetrakisphosphate substrates. The enzyme did not hydrolyze 1D-myo-inositol 1-monophosphate, D-myo-inositol (1,4)-bisphosphate, or D-myo-inositol (4,5)-bisphosphate substrates [PMID 11402208]. The geneis is up-regulated in response to abscisic acid, and is likely acting as a signal terminator of abscisic acid signaling [PMID 12805629].
   enzyme: Ins(1,4,5)P3 5-phosphatase, encoded by 5PTase13 (AT1G05630); activated by Mg2+; evidence: PMID 21677096, 15574849, 18931139. Note: 5PTase13 has Mg2+-dependent inositol polyphosphate 5-phosphatase activity against D-myo-inositol (1,4,5)-trisphosphate when its activity is tested in vitro following expression in yeast. In the same assays, it shows no activity against the membrane-based phosphoinositides (a 1-phosphatidyl-1D-myo-inositol 3-phosphate, a 1-phosphatidyl-1D-myo-inositol 4-phosphate, a 1-phosphatidyl-1D-myo-inositol 5-phosphate, a 1-phosphatidyl-1D-myo-inositol 3,4-bisphosphate, 1-phosphatidyl-1D-myo-inositol 3,5-bisphosphate,, a 1-phosphatidyl-1D-myo-inositol 4,5-bisphosphate or 1-phosphatidyl-1D-myo-inositol 3,4,5-trisphosphate), nor does it show any activity with the soluble tetraphosphate inositol D-myo-inositol (1,3,4,5)-tetrakisphosphate [PMID 15574849]. Interestingly, in addition to its type II 5PTase domain, this enzyme also has a WD40 protein-protein interaction domain [PMID 15574849] and it has been shown to physically interact with protein kinase SnRK1 [PMID 18931139] thus giving it the potential to influence sugar signaling. 5PTase13 transcripts appear to be expressed at higher levels in seedlings, young stems, and shoot apices than in other organs. In addition, 5PTase13 transcript expression levels appear to increase in response to ABA and wounding stress [PMID 15574849]. A 5PTase13:GFP fusion protein localizes to the nucleus [PMID 18931139]. 5ptase13-1 mutants have aberrant cotyledon vein patterning [PMID 16299182].
   enzyme: Ins(1,4,5)P3 5-phosphatase, encoded by 5PTase12 (AT2G43900); activated by Mg2+; evidence: PMID 15574849, 21677096. Note: 5PTase12 has Mg2+-dependent inositol polyphosphate 5-phosphatase activity against D-myo-inositol (1,4,5)-trisphosphate when its activity is tested in vitro following expression in yeast. In the same assays, it shows no activity against the membrane-based phosphoinositides (a 1-phosphatidyl-1D-myo-inositol 3-phosphate, a 1-phosphatidyl-1D-myo-inositol 4-phosphate, a 1-phosphatidyl-1D-myo-inositol 5-phosphate, a 1-phosphatidyl-1D-myo-inositol 3,4-bisphosphate, 1-phosphatidyl-1D-myo-inositol 3,5-bisphosphate,, a 1-phosphatidyl-1D-myo-inositol 4,5-bisphosphate or 1-phosphatidyl-1D-myo-inositol 3,4,5-trisphosphate), nor does it show any activity with the soluble tetraphosphate inositol D-myo-inositol (1,3,4,5)-tetrakisphosphate [PMID 15574849]. Interestingly, in addition to its type II 5PTase domain, this enzyme also has a WD40 domain that may be involved in protein-protein interactions [PMID 15574849]. 5PTase12 transcripts appear to be expressed equally throughout the plant, though the expression level is somewhat lower in mature leaves. 5PTase12 transcript expression levels do not appear to increase in response to stress [PMID 15574849]. 5ptase12 mutants are slightly less tolerant to salt based on seedling growth assays in the presence of 150 mM NaCl [PMID 21677096].
   enzyme: inositol-polyphosphate 5-phosphatase, encoded by AT4G18010
2. D-myo-inositol (1,4)-bisphosphate + H2O => phosphate + 1D-myo-inositol 4-monophosphate (EC 3.1.3.57; 3.1.3.57-RXN)
   enzyme: SAL2 phosphatase, encoded by AT5G64000
   enzyme: SAL1 phosphatase, encoded by AT5G63980
   enzyme: inositol-1,4-bisphosphate 1-phosphatase, encoded by AT5G63990, AT4G05090, AT5G09290
3. 1D-myo-inositol 4-monophosphate + H2O => myo-inositol + phosphate (EC 3.1.3.25; RXN-10952)
   no enzyme is linked to this step in the database

Genes (16): 5PTase14, IP5PI, 5PTASE13, 5PTase12, IP5PII, SAL2, SAL1, AT5G63990, AT4G05090, AT5G09290, AT1G71710, CVP2, 5PTASE11, IMPL2, IMPL1, VTC4

Identifier: PWY-6363
Pathway class: Cyclitol Degradation
Part of: superpathway of D-myo-inositol (1,4,5)-trisphosphate metabolism
References: PMID 15574849, 11402208

Summary:
Supporting evidence for this pathway in Arabidopsis thaliana col: This pathway is on the list of Accept-If-Predicted Pathways (AIPP) generated for the COMET project, which includes pathways that are present widely throughout the plant kingdom. The AIPP list contains pathways that are automatically accepted if they are predicted for any plant species database. However, AIPP pathways are not automatically imported into databases if they are not predicted by the Pathologic program. Summary from MetaCyc: D-myo-inositol (1,4,5)-trisphosphate is a secondary messenger molecule used in signal transduction and lipid signaling in eukaryotic cells. It mediates the biological response of a large number of hormones and neurotransmitters in target cells by regulating calcium release from intracellular stores. D-myo-inositol (1,4,5)-trisphosphate is synthesized by hydrolysis of phosphatidylinositol 4,5-bisphosphate (PIP2), a phospholipid that is located in the plasma membrane, by the action of phospholipase C, as described in D-myo-inositol (1,4,5)-trisphosphate biosynthesis. Once formed, the levels of D-myo-inositol (1,4,5)-trisphosphate are tightly regulated by two mechanisms. In the first mechanism, which is described in this pathway, the compound is dephosphorylated in three successive steps, via D-myo-inositol (1,4)-bisphosphate and 1D-myo-inositol 4-monophosphate [PMID 6285891, 6095097], providing myo-inositol that can be recycled to the plasma membrane as posphatidylinositol. In the second mechanism, D-myo-inositol (1,4,5)-trisphosphate is phosphorylated further to generate additional phosphoinositol compounds, many of which play key roles in various cellular processes (see D-myo-inositol (1,3,4)-trisphosphate biosynthesis).
